Organism: Mus musculus

Ligands in cell-cell communication lists:
1. [this receptor] (Cadherin-3): listed by CellChatDB v2, ConnectomeDB2025, NicheNet v1; CDH signalling; cell-cell contact; KEGG: hsa04514; inferred from the human pair; PMID 28045038
2. Cdh1 (Cadherin-1): listed by NicheNet v1; predicted

Receptor: Cdh3
Protein name: Cadherin-3